MIR3677 (Homo sapiens): relations recorded in Comparative Toxicogenomics Database

MIR3677 is affected by cadmium dichloride [PMID 27375191].